Pathway figure: Identifications of novel mechanisms in breast cancer cells involving duct-like multicellular spheroid formation after exposure to the Random Positioning Machine
Paper: Identifications of novel mechanisms in breast cancer cells involving duct-like multicellular spheroid formation after exposure to the Random Positioning Machine. Sascha Kopp, et al. Sci Rep. 2016;6:26887. PMC4882535, F4
Candidate Homo sapiens genes, from OCR of the figure and alias matching: LCN2, PARD6A, PRKCA, PRKCI, TUBB1, RHOA, LAMA3, MAPK3, PGR, ESR1, CASP3, MAPK1, CXCL8, VEGFA, PARD3, EZR, MSN, KDR, ACTB, RDX, COL4A5, CASP9, FN1
Candidate Mus musculus genes, from OCR of the figure and alias matching: Lcn2, Pard6a, Prkca, Prkci, Tubb1, Rhoa, Lama3, Mapk3, Pgr, Esr1, Casp3, Mapk1, Vegfa, Pard3, Ezr, Msn, Kdr, Actb, Rdx, Col4a5, Casp9, Fn1

Caption: 29 selected genes, whose up- or downregulation were analysed by qRT-PCR after 5d of culturing on the RPM and shown in and , , , . Blue background indicates down-regulation, red background shows up-regulation. The yellow background refers to non-regulated genes. The lower part of each icon indicates the gene status in MCS cells, whereas the upper part indicates the status of the gene in the AD cells. The green arrows indicate activating and the red one inhibiting effects. The interaction network was built up using Elsevier Pathway Studio v.11.
